Pathway: GMP biosynthesis
Organism: Streptococcus pyogenes serotype M2 (strain MGAS10270)

Class: Purine metabolism

Sub-pathway: GMP from XMP (L-Gln route)
Step 1 of 1: GMP synthase [glutamine-hydrolyzing], gene guaA (MGAS10270_Spy1033), UniProt Q1JGP6, EC 6.3.5.2
  XMP + L-glutamine + ATP + H2O = GMP + L-glutamate + AMP + diphosphate + 2 H(+) [RHEA:11680]
  Evidence for the pathway: by sequence model
